EDS1 (SGD:S000000237)
Organism: Saccharomyces cerevisiae S288C
Type: Gene Ontology causal activity model

Annotated activities:
- EDS1 has no recorded biological process [GO_REF:0000015]
- EDS1 has sequence-specific DNA binding [PMID 19111667]
- EDS1 has zinc ion binding [PMID 30358795]
Other statements:
- EDS1 has no recorded location [GO_REF:0000015]